PRPP biosynthesis I

Organism: Oryza sativa
Source: Plant Reactome R-OSA-1119278

Ribose phosphate diphosphokinase catalyzes the synthesis of phosphoribosyl-?-1-diphosphate (PRPP) which is the starting point for the de novo biosynthesis of purines.
Data source: RiceCyc

Part of: Nucleotide metabolism

Steps:

Step 1. ribose-phosphate diphosphokinase
ATP + R5P -> AMP + PRPP
Compartment: cytosol
Catalyst: ribose phosphate diphosphokinase, ribose phosphate diphosphokinase activity (EC 2.7.6.1)
Where:
  R5P = D-ribofuranose 5-phosphate(2-)
  PRPP = 5-O-phosphonato-alpha-D-ribofuranosyl diphosphate(5-)
  ribose phosphate diphosphokinase = any of phosphoribosyl transferase (LOC_OS01G52530.1) (Os01g0723600), phosphoribosyl transferase (LOC_OS06G41360.1) (Os06g0617800), phosphoribosyl transferase (LOC_OS02G03540.1) (Os02g0127700), phosphoribosyl transferase (LOC_OS02G48390.1) (Os02g0714600)

Members (4): Os01g0723600, Os02g0127700, Os02g0714600, Os06g0617800